# BmrR regulon

Organism: Bacillus subtilis subsp. subtilis str. 168
Source: RegPrecise 3
Regulator type: Transcription factor
Regulation mode: activator
Size: 2 genes in 1 operons
Method: comparative genomics reconstruction; positions are relative to the first gene's start codon

Regulated operons:
- bmr-bmrR. Site: GACTCTCCCCTAGGAGGAGGTCT at -63 (score 4.7). Genes: bmr (BSU24010): Multidrug transporter (MFS family); bmrR (BSU24020): Transcriptional regulator of multidrug transporter, MerR family.

Biological process: Multidrug resistance
Regulator family: MerR
Regulator locus tag: BSU24020
Regulog: BmrR - Bacillales
